# Cytochrome C

Organism: Mus musculus
Source: MitoCarta3.0 (Rath et al. 2021, PMID:33174596)

Members (3):
- Cycs (cytochrome c, somatic): (intermembrane space)
- Cyct (cytochrome c, testis): (intermembrane space)
- Hccs (holocytochrome c synthetase): (intermembrane space)

Parent terms: is a OXPHOS
